Curated chemical-gene interactions, Comparative Toxicogenomics Database
Organism: Cavia porcellus

Interactions in context:
- the compound binds to and results in decreased activity of CYSLTR1 protein (PMID 18651869, 9580604)
- the compound inhibits the reaction [Leukotriene D4 binds to and results in increased activity of CYSLTR1 protein] (PMID 18651869)

Compound: montelukast (MeSH C093875)
